Organism: Caenorhabditis elegans

Sub-pathway: (S)-dihydroorotate from bicarbonate
Step 1 of 3: Multifunctional protein pyr-1, gene pyr-1, UniProt Q18990, EC 6.3.5.5, 3.5.1.2, 6.3.4.16, 2.1.3.2, 3.5.2.3
  hydrogencarbonate + L-glutamine + 2 ATP + H2O = carbamoyl phosphate + L-glutamate + 2 ADP + phosphate + 2 H(+) [RHEA:18633]
  L-glutamine + H2O = L-glutamate + NH4(+) [RHEA:15889]
  hydrogencarbonate + NH4(+) + 2 ATP = carbamoyl phosphate + 2 ADP + phosphate + 2 H(+) [RHEA:18029]
  carbamoyl phosphate + L-aspartate = N-carbamoyl-L-aspartate + phosphate + H(+) [RHEA:20013]
  (S)-dihydroorotate + H2O = N-carbamoyl-L-aspartate + H(+) [RHEA:24296]
  Cofactors: Zn(2+), Mg(2+), Mn(2+)
  Evidence for the pathway: by similarity
Step 2 of 3: Multifunctional protein pyr-1, gene pyr-1, UniProt Q18990, EC 6.3.5.5, 3.5.1.2, 6.3.4.16, 2.1.3.2, 3.5.2.3
  hydrogencarbonate + L-glutamine + 2 ATP + H2O = carbamoyl phosphate + L-glutamate + 2 ADP + phosphate + 2 H(+) [RHEA:18633]
  L-glutamine + H2O = L-glutamate + NH4(+) [RHEA:15889]
  hydrogencarbonate + NH4(+) + 2 ATP = carbamoyl phosphate + 2 ADP + phosphate + 2 H(+) [RHEA:18029]
  carbamoyl phosphate + L-aspartate = N-carbamoyl-L-aspartate + phosphate + H(+) [RHEA:20013]
  (S)-dihydroorotate + H2O = N-carbamoyl-L-aspartate + H(+) [RHEA:24296]
  Cofactors: Zn(2+), Mg(2+), Mn(2+)
  Evidence for the pathway: by similarity
Step 3 of 3: Multifunctional protein pyr-1, gene pyr-1, UniProt Q18990, EC 6.3.5.5, 3.5.1.2, 6.3.4.16, 2.1.3.2, 3.5.2.3
  hydrogencarbonate + L-glutamine + 2 ATP + H2O = carbamoyl phosphate + L-glutamate + 2 ADP + phosphate + 2 H(+) [RHEA:18633]
  L-glutamine + H2O = L-glutamate + NH4(+) [RHEA:15889]
  hydrogencarbonate + NH4(+) + 2 ATP = carbamoyl phosphate + 2 ADP + phosphate + 2 H(+) [RHEA:18029]
  carbamoyl phosphate + L-aspartate = N-carbamoyl-L-aspartate + phosphate + H(+) [RHEA:20013]
  (S)-dihydroorotate + H2O = N-carbamoyl-L-aspartate + H(+) [RHEA:24296]
  Cofactors: Zn(2+), Mg(2+), Mn(2+)
  Evidence for the pathway: by similarity

Sub-pathway: UMP from orotate
Step 1 of 2: Orotate phosphoribosyltransferase, gene R12E2.11, UniProt O61790, EC 2.4.2.10, 2.4.2.9
  orotidine 5'-phosphate + diphosphate = orotate + 5-phospho-alpha-D-ribose 1-diphosphate [RHEA:10380] PMID:19645718
  UMP + diphosphate = 5-phospho-alpha-D-ribose 1-diphosphate + uracil [RHEA:13017] PMID:19645718
  Evidence for the pathway: experimental (PMID:19645718)
Step 1 of 2: Uridine 5'-monophosphate synthase, gene umps-1, UniProt G5EDZ2, EC 2.4.2.10, 4.1.1.23
  orotidine 5'-phosphate + diphosphate = orotate + 5-phospho-alpha-D-ribose 1-diphosphate [RHEA:10380] PMID:19645718
  orotidine 5'-phosphate + H(+) = UMP + CO2 [RHEA:11596] PMID:19645718
  Location: Cytoplasm
  Evidence for the pathway: experimental (PMID:19645718)
Step 2 of 2: Uridine 5'-monophosphate synthase, gene umps-1, UniProt G5EDZ2, EC 2.4.2.10, 4.1.1.23
  orotidine 5'-phosphate + diphosphate = orotate + 5-phospho-alpha-D-ribose 1-diphosphate [RHEA:10380] PMID:19645718
  orotidine 5'-phosphate + H(+) = UMP + CO2 [RHEA:11596] PMID:19645718
  Location: Cytoplasm
  Evidence for the pathway: experimental (PMID:19645718)

Pathway: UMP biosynthesis via de novo pathway (pyrimidine metabolism) in Caenorhabditis elegans.
